Heart regeneration enabled by eif4ea Drer
GO-CAM causal activity model. Organism: Danio rerio.

Activities:
1. activity of eif4ea [mutant phenotype: PMID 41802658]
   is causally upstream of or within cardiac muscle tissue regeneration [mutant phenotype: PMID 41802658]

Gene products: eif4ea